p27-cyclinE-CDK2 complex

Organism: Homo sapiens

Subunits
G1/S-specific cyclin-E1 (CCNE1, UniProt P24864). Essential for the control of the cell cycle at the G1/S (start) transition.
Cyclin-dependent kinase 2 (CDK2, UniProt P24941), EC 2.7.11.22. Serine/threonine-protein kinase involved in the control of the cell cycle; essential for meiosis, but dispensable for mitosis. Phosphorylates CTNNB1, USP37, p53/TP53, NPM1, CDK7, RB1, BRCA2, MYC, NPAT, EZH2. Triggers duplication of centrosomes and DNA. Acts at the G1-S transition to promote the E2F transcriptional program and the initiation of DNA synthesis, and modulates G2 progression; controls the timing of entry into mitosis/meiosis by controlling the subsequent activation of cyclin B/CDK1 by phosphorylation, and coordinates the activation of cyclin B/CDK1 at the centrosome and in the nucleus. Crucial role in orchestrating a fine balance between cellular proliferation, cell death, and DNA repair in human embryonic stem cells (hESCs). Activity of CDK2 is maximal during S phase and G2; activated by interaction with cyclin E during the early stages of DNA synthesis to permit G1-S transition, and subsequently activated by cyclin A2 (cyclin A1 in germ cells) during the late stages of DNA replication to drive the transition from S phase to mitosis, the G2 phase. EZH2 phosphorylation promotes H3K27me3 maintenance and epigenetic gene silencing. Phosphorylates CABLES1 (By similarity). Cyclin E/CDK2 prevents oxidative stress-mediated Ras-induced senescence by phosphorylating MYC. Involved in G1-S phase DNA damage checkpoint that prevents cells with damaged DNA from initiating mitosis; regulates homologous recombination-dependent repair by phosphorylating BRCA2, this phosphorylation is low in S phase when recombination is active, but increases as cells progress towards mitosis. In response to DNA damage, double-strand break repair by homologous recombination a reduction of CDK2-mediated BRCA2 phosphorylation. Phosphorylation of RB1 disturbs its interaction with E2F1. NPM1 phosphorylation by cyclin E/CDK2 promotes its dissociates from unduplicated centrosomes, thus initiating centrosome duplication. Cyclin E/CDK2-mediated phosphorylation of NPAT at G1-S transition and until prophase stimulates the NPAT-mediated activation of histone gene transcription during S phase. Required for vitamin D-mediated growth inhibition by being itself inactivated. Involved in the nitric oxide- (NO) mediated signaling in a nitrosylation/activation-dependent manner. USP37 is activated by phosphorylation and thus triggers G1-S transition. CTNNB1 phosphorylation regulates insulin internalization. Phosphorylates FOXP3 and negatively regulates its transcriptional activity and protein stability (By similarity). Phosphorylates CDK2AP2 (PubMed:12944431).
Cyclin-dependent kinase inhibitor 1B (CDKN1B, UniProt P46527). Important regulator of cell cycle progression. Involved in G1 arrest. Potent inhibitor of cyclin E- and cyclin A-CDK2 complexes. Forms a complex with cyclin type D-CDK4 complexes and is involved in the assembly, stability, and modulation of CCND1-CDK4 complex activation. Acts either as an inhibitor or an activator of cyclin type D-CDK4 complexes depending on its phosphorylation state and/or stoichometry.